Organism: Rattus norvegicus
Source: CORUM
Purification: cosedimentation through density gradients
Reference: PMID 11884402

Subunits (3):
- Padi2 (peptidyl arginine deiminase 2): Protein-arginine deiminase type-2 
- Erp29 (endoplasmic reticulum protein 29): Endoplasmic reticulum resident protein 29
- Tg (thyroglobulin): Thyroglobulin 

Complex: Thyroglobulin folding complex (Tg, Pdi, Erp29)
Functions: protein stabilization; protein folding
